Cholesterol, Dietary
Caenorhabditis elegans, Comparative Toxicogenomics Database, MeSH D002791

Cholesterol, Dietary deficiency results in decreased expression of mRNA:
- apl-1 (PMID 22363792)
